Candidate Homo sapiens genes, from OCR of the figure and alias matching: IGF1, PRKCB, PRKCG, PRKCE, PRKAR1A, PLCB1, PLCE1, PRKCD, PRKD3, PRKCA, PIK3CD, PRKAR1B, PIK3R3, PRKACB, PRKCH, PRKACG, PRKCI, AKT1, PRKCQ, PIK3CG, PLCB2, AKT2, PIK3CB, LPA, PRKAR2B, PDGFD, PRKAR2A, PRKACA, AKT3, GSK3A, PIK3R4, PDGFA, PLCZ1, PDGFB, GSK3B, PLCD3, PIK3CA, PRKCZ, PLCB4, PLCB3, PLCD1, PLCG2, PLCD4, PIK3R5, PLCG1, PDGFC, PIK3R6

Caption: Convergence of multiple intracellular signaling pathways at GSK-3.
Paper: Convergence of Multiple Signaling Cascades at Glycogen Synthase Kinase 3: Edg Receptor-Mediated Phosphorylation and Inactivation by Lysophosphatidic Acid through a Protein Kinase C-Dependent Intracellular Pathway. Xianjun Fang, et al. Mol Cell Biol. 2002 Apr;22(7):2099-2110. PMC133668, FIG. 9
Pathway figure: Convergence of multiple intracellular signaling pathways at GSK-3
